Automatic matches of the figure's words to Homo sapiens gene names (unchecked): TREX1, PDC, CD4

Caption: A. Schematic representation of Interferon (IFN) perspective in SLE—cellular level—link between innate and adaptative immune response: the initial triggers (viral infections, UV light exposure, silica dust) release cellular debris from apoptotic cells, exposing Nucleic Acids (NA) and starting production of type I IFN from plasmacytoid Dendritic Cells (pDCs). When acting on a specific genetic background, a vicious circle will begin, with continue activation of pDCs and further release of IFN. Type I IFN acts as an immunomodulator, primming DCs to a potent antigen-presenting cells—mature DC (mDCs), and this will induce differentiation of naïve CD 4 ⁺ T cells (LfT CD4) and appearance of CD 8 ⁺ memory T cells (LfT CD8), with cytokine production and tissue inflammation and exposer of auto-antigens (auto Ag). B-cells function is also influenced by type I IFN, leading to an increased survival and activation, including differentiation and class-switch recombination, causing autoantibody (autoAb) production. B. Schematic representation of IFN response in multifactorial SLE and in monogenic diseases driven by IFN, emphasising common pathway, but different starter: multifactorial versus monogenic defect related to nucleic acid handling—molecular level: IFN production is normally induced by viruses, bacteria, or microbial nucleic acids via recognition through Patterns Recognition Receptors (PRRs). IFN binds to transmembrane receptor—IFNAR, followed by activation of Janus kinase (JAK) 1 and tyrosine kinase (TIC) 2 pathway with phosphorylation of signal transducer and activator of transcription (STAT) 1, STAT 2 proteins, and formation of interferon regulatory factor (IRF) 9. This will promote IFN—stimulated genes (ISG) responsible for action on both innate and adaptative immune response.
Paper: Interferon in systemic lupus erythematosus—A halfway between monogenic autoinflammatory and autoimmune disease. Ioana Saulescu, et al. Heliyon. 2022 Nov;8(11):e11741. PMC9708627, F2
Pathway figure: Interferon in systemic lupus erythematosus—A halfway between monogenic autoinflammatory and autoimmune disease
